Organism: Escherichia coli K-12 MG1655
Source: RegulonDB 14.5
Location: 3722328-3725318, reverse strand
Promoter sequences: the transcription start is the capital letter

Genes in order:
1. glyQ (b3560): glycine—tRNA ligase subunit α
2. glyS (b3559): glycine—tRNA ligase

Transcription units:
- glyQ, glyS, from promoter glyQp (sigma70), start -36 from glyQ, sequence aagccctgctttttcccgtttcgtactgtatatcttccatccagcgggtatactgatcccTtcctttaaatccacacgtat; ends at a mapped terminator. Weak evidence, PMID 6290471, 6309809.

Operon: glyQS
